Organism: Arabidopsis thaliana
Source: AraCyc PMN 17

Reactions in order:
1. coenzyme A + propanoate + ATP => propanoyl-CoA + pyrophosphate + AMP (EC 6.2.1.17)
   enzyme: propionate--CoA ligase, encoded by AT1G21540, AT1G21530, AT5G23050, AT3G16170, AT5G16340, AT1G75960, AT5G16370, AT1G55320, AT1G77240
2. propanoyl-CoA + an oxidized electron-transfer flavoprotein + H+ => acryloyl-CoA + a reduced electron-transfer flavoprotein (EC 1.3.8.1)
   no enzyme is linked to this step in the database
3. acryloyl-CoA + H2O <=> 3-hydroxypropanoyl-CoA (EC 4.2.1.116)
   no enzyme is linked to this step in the database
4. 3-hydroxypropanoyl-CoA + H2O => H+ + 3-hydroxypropanoate + coenzyme A (EC 3.1.2.4)
   no enzyme is linked to this step in the database
5. 3-hydroxypropanoate + NAD+ <=> 3-oxopropanoate + NADH + H+ (EC 1.1.1.59)
   no enzyme is linked to this step in the database
6. 3-oxopropanoate + L-alanine <=> β-alanine + pyruvate (EC 2.6.1.18)
   enzyme: β-alanine aminotransferase, encoded by AT3G08860; evidence: PMID 19413687. Note: The activity of this enzyme has not been demonstrated in vivo or in vitro but based on the protein sequence and the co-expression of transcripts of AT3G08860 with transcripts for other genes encoding other enzymes known to be involved in uracil degradation I (reductive), this protein is hypothesized to act as a β-alanine aminotransferase [PMID 19413687].
7. a 5,10-methylenetetrahydrofolate + 3-methyl-2-oxobutanoate + H2O <=> 2-dehydropantoate + a tetrahydrofolate (EC 2.1.2.11)
   enzyme: ketopantoate hydroxymethyltransferase, encoded by PANB2 (AT3G61530); evidence: PMID 14675432. Note: The Arabidopsis thaliana PANB2 gene was shown to complement the E. coli panB mutant Hfr3000 YA139 (deficient in ketopantoate hydroxymethyltransferase) as effectively as the wildtype E. coli panB gene [PMID 14675432].
   enzyme: ketopantoate hydroxymethyltransferase, encoded by PANB1 (AT2G46110); evidence: PMID 14675432. Note: The Arabidopsis thaliana PANB1 gene was shown to complement the E. coli panB mutant Hfr3000 YA139 (deficient in ketopantoate hydroxymethyltransferase) as effectively as the wildtype E. coli panB gene [PMID 14675432].
8. 2-dehydropantoate + NADPH + H+ => (R)-pantoate + NADP+ (EC 1.1.1.169)
   enzyme: 2-dehydropantoate 2-reductase, encoded by AT5G34780
9. β-alanine + (R)-pantoate + ATP => H+ + (R)-pantothenate + pyrophosphate + AMP (EC 6.3.2.1)
   enzyme: pantoate:β-alanine ligase, encoded by PANC (AT5G48840); evidence: PMID 14675432. Note: The Arabidopsis thaliana PANC gene was shown to complement the E. coli panC mutant AT1371 (deficient in pantoate:β-alanine ligase) albeit slightly less effectively than the wildtype E. coli gene [PMID 14675432].
10. (R)-pantothenate + ATP => H+ + (R)-4'-phosphopantothenate + ADP (EC 2.7.1.33)
   enzyme: pantothenate kinase, encoded by AT4G32180, AT2G17320, AT4G35360, AT2G17340
   enzyme: pantothenate kinase 1, encoded by AtCoaA (AT1G60440)
11. (R)-4'-phosphopantothenate + L-cysteine + ATP => H+ + (R)-4'-phosphopantothenoyl-L-cysteine + pyrophosphate + AMP (EC 6.3.2.51)
   enzyme: phosphopantothenoylcysteine synthetase, encoded by ATCoaB (AT1G12350); evidence: PMID 12860978. Note: The cDNA encoding the phosphopantothenoylcysteine synthetase (PPC synthetase) was isolated from Arabidopsis thaliana and recombinantly expressed in E. coli. The molecular function was shown to add cysteine forming (R)-4'-phospho-N-pantothenoylcysteine (PPC) [PMID 12860978]. This reaction is thought to be a key reaction because it forms the peptide bond between 4-phosphopantothenate and cysteine introducing (after decarboxylation) the reactive cysteamine residue of coenzyme A. Like the mammalian enzyme, and unlike the bacterial enzyme, the plant enzyme uses ATP to drive the reaction [PMID 12860978].
12. H+ + (R)-4'-phosphopantothenoyl-L-cysteine => 4'-phosphopantetheine + CO2 (EC 4.1.1.36)
   enzyme: phosphopantothenoylcysteine decarboxylase, encoded by AtCoaC (AT3G18030); evidence: PMID 12860978, 12614618. Note: The cDNA encoding the phosphopantothenoylcysteine decarboxylase (PPCDC) was isolated from Arabidopsis thaliana and recombinantly expressed in E. coli. The molecular function was shown to liberate carbon dioxide forming 4'-phosphopantetheine [PMID 12860978]. The enzyme has been crystallized and its reaction mechanism investigated [PMID 12614618].
   enzyme: phosphopantothenoylcysteine decarboxylase, encoded by AT1G48605
13. H+ + 4'-phosphopantetheine + ATP => 3'-dephospho-CoA + pyrophosphate (EC 2.7.7.3)
   enzyme: 4'-phosphopantetheine adenylyltransferase, encoded by AtCoaD (AT2G18250)
14. 3'-dephospho-CoA + ATP => coenzyme A + ADP + H+ (EC 2.7.1.24)
   enzyme: dephospho-CoA kinase, encoded by AtCoaE (AT2G27490)

Genes (24): AT1G21540, AT1G21530, AAE17, AAE13, AT5G16340, AT1G75960, AAE5, AAE18, AAE2, PYD4, PANB2, KPHMT1, AT5G34780, PANC, PANK2, AT2G17320, AT4G35360, AT2G17340, PANK1, COAB, HAL3A, ATHAL3B, COAD, ATCOAE

Pathway name: superpathway of coenzyme A biosynthesis II (plants)

Identifier: PWY-4221
Pathway class: Coenzyme A Biosynthesis
Sub-pathways: β-alanine biosynthesis II; phosphopantothenate biosynthesis I; coenzyme A biosynthesis II (eukaryotic)
Linked pathways: 3-methyl-2-oxobutanoate -> L-valine biosynthesis
